# inositol 1,4,5-triphosphate receptor associated 2
KEGG ortholog K28811
Symbol: IRAG2, LRMP

Genes in model organisms
Homo sapiens (human): IRAG2
Rattus norvegicus (rat): Irag2
